Curated chemical-gene interactions, Comparative Toxicogenomics Database
Organism: Homo sapiens

The compound results in decreased activity of protein:
- CYP1A2, CYP2A6, CYP2D6, CYP2E1, CYP3A4 (PMID 15778010)

The compound results in increased expression of protein:
- APAF1, BAX, BID (PMID 21591240)

The compound results in increased expression of mRNA:
- CASP3, CASP8, CASP9 (PMID 21591240)

The compound results in increased activity of protein:
- CASP3, CASP9 (PMID 21591240)

The compound results in decreased expression of protein:
- BCL2 (PMID 21591240)

The compound affects the localization of protein:
- CYCS (PMID 21591240)

Interactions in context:
- CYP2D6 protein results in increased metabolism of the compound (PMID 20507880)
- [CYP2D6 protein results in increased metabolism of the compound] which results in increased abundance of 1'-hydroxysafrole (PMID 20507880)

Compound: Safrole (MeSH D012451)
